EC 1.17.3.2: xanthine oxidase (BRENDA) (part 3 of 8)
Reaction: xanthine + H2O + O2 = Urate + H2O2

Gongora, L.; Manez, S.; Giner, R.M.; Recio, M.d.C.; Schinella, G.; Rios, J.L. Inhibition of xanthine oxidase by phenolic conjugates of methylated quinic acid (2003), Planta Med., 69, 396-401.
Organisms: Bos taurus
Substrates and products: xanthine + H2O + O2 -> urate + H2O2
Inhibitors (-): 1-O-(4''-O-caffeoyl)-beta-glucopyranosyl-1,4-dihydroxy-2-(3',3'-dimethylallyl)benzene; 3,4-di-O-caffeoylquinic acid methyl ester (reversible inhibition, IC50: 0.0036 mM); 3,5-di-O-caffeoylquinic acid; 4,5-di-O-caffeoylquinic acid; 4,5-di-O-caffeoylquinic acid methyl ester (reversible inhibition); allopurinol (IC50: 0.0026 mM)
Ki: 0.00024 mM for 4,5-di-O-caffeoylquinic acid methyl ester (25°C); 0.0031 mM for 3,4-di-O-caffeoylquinic acid methyl ester (25°C)
IC50: 0.0026 mM for allopurinol (IC50: 0.0026 mM); 0.0036 mM for 3,4-di-O-caffeoylquinic acid methyl ester (reversible inhibition, IC50: 0.0036 mM)
Source tissue: milk

Takahashi, M.; Ushijima, T.; Ozaki, Y. Changes in hepatic superoxide dismutase and xanthine oxidase activity in mice infected with Salmonella typhimurium and Pseudomonas aeruginosa (1988), J. Med. Microbiol., 26, 281-284.
Organisms: Mus musculus
Protein: infected with Salmonella typhimurium and Pseudomonas aeruginosa
Source tissue: liver (xanthine oxidase activity falls for the first 11 days after infection with smooth type Salmonella typhimurium, coinciding with the period of bacterial growth in the liver. Mild infection with Pseudomonas aeruginosa stimulates xanthine oxidase)

Casero, E.; de Quesada, A.M.; Jin, J.; Quintana, M.C.; Pariente, F.; Abruna, H.D.; Vazquez, L.; Lorenzo, E. Comprehensive study of bioanalytical platforms: xanthine oxidase (2006), Anal. Chem., 78, 530-537.
Organisms: Bos taurus
Protein: commercial preparation
Substrates and products: xanthine + methylene blue + O2 -> urate + reduced methylene blue; xanthine + thionine + O2 -> urate + reduced thionine
KM: 0.000077 mM for methylene blue (pH 6.5); 0.000325 mM for thionine (pH 6.5)
Source tissue: milk (buttermilk)
Application: biotechnology (construction of amperometric biosensors based in xanthine oxidase which has been immobilized by covalent binding to gold electrodes modified with dithiobis-N-succinimidyl propionate. Redox dyes thionine and methylene blue work well as electron acceptors for reduced enzyme)
Names used: XnOx

Galbusera, C.; Orth, P.; Fedida, D.; Spector, T. Superoxide radical production by allopurinol and xanthine oxidase (2006), Biochem. Pharmacol., 71, 1747-1752.
Organisms: Bos taurus
Substrates and products: allopurinol + H2O + O2 -> oxypurinol + H2O2 (product: allopurinol is a conventional substrate that generates superoxide radicals during its oxidation)
Inhibitors (-): allopurinol (allopurinol is a conventional substrate that generates superoxide radicals during its oxidation to oxypurinol)
Source tissue: milk (unpasteurized milk)

Griguer, C.E.; Oliva, C.R.; Kelley, E.E.; Giles, G.I.; Lancaster, J.R.; Gillespie, G.Y. Xanthine oxidase-dependent regulation of hypoxia-inducible factor in cancer cells (2006), Cancer Res., 66, 2257-2263.
Organisms: Homo sapiens
Metals and ions: CoCl2 (increased activity of xanthine oxidase in cells exposed to CoCl2 and subsequent increase in reactive oxygen species derived from enzyme activity, which results in accumulation of hypoxia-inducible factor 1alpha. Blockade of enzyme activity by allopurinol, N-acetyl-L-cysteine or siRNA significantly attenuates expression of hypoxia-inducible factor 1alpha and thus the induction of genes such as erythropoietin and vascular endothelial growth factor)
Inhibitors (-): allopurinol (increased activity of xanthine oxidase in cells exposed to CoCl2 and subsequent increase in reactive oxygen species derived from enzyme activity, which results in accumulation of hypoxia-inducible factor 1alpha. Blockade of enzyme activity by allopurinol, N-acetyl-L-cysteine or siRNA significantly attenuates expression of hypoxia-inducible factor 1alpha and thus the induction of genes such as erythropoietin and vascular endothelial growth factor); N-acetyl-L-cysteine (increased activity of xanthine oxidase in cells exposed to CoCl2 and subsequent increase in reactive oxygen species derived from enzyme activity, which results in accumulation of hypoxia-inducible factor 1alpha. Blockade of enzyme activity by allopurinol, N-acetyl-L-cysteine or siRNA significantly attenuates expression of hypoxia-inducible factor 1alpha and thus the induction of genes such as erythropoietin and vascular endothelial growth factor)
Source tissue: U-251MG cell (glioma cell); U-87MG cell (glioma cell)
Application: medicine (increased activity of xanthine oxidase in cells exposed to CoCl2 and subsequent increase in reactive oxygen species derived from enzyme activity, which results in accumulation of hypoxia-inducible factor 1alpha. Blockade of enzyme activity by allopurinol, N-acetyl-L-cysteine or siRNA significantly attenuates expression of hypoxia-inducible factor 1alpha and thus the induction of genes such as erythropoietin and vascular endothelial growth factor)

Noro, T.; Oda, Y.; Miyase, T.; Ueno, A.; Fukushima, S. Inhibitors of xanthine oxidase from the flowers and buds of Daphne genkwa (1983), Chem. Pharm. Bull., 31, 3984-3987.
Organisms: Bos taurus
Inhibitors (-): apigenin (mixed type inhibition of xanthine, strong inhibitor of xanthine oxidase, weak inhibition of monoamine oxidase); genkwanin; luteolin (mixed type inhibition of xanthine, strong inhibitor of xanthine oxidase, weak inhibition of monoamine oxidase); luteolin 7-methyl ether
IC50: 0.00059 mM for luteolin (pH 7.5, 25°C); 0.00074 mM for apigenin (pH 7.5, 25°C)

Veskoukis, A.S.; Kouretas, D.; Panoutsopoulos, G.I. Substrate specificity of guinea pig liver aldehyde oxidase and bovine milk xanthine oxidase for methyl- and nitrobenzaldehydes (2005), Eur. J. Drug Metab. Pharmacokinet., 31, 11-16.
Organisms: Bos taurus
Substrates and products: 2-methylbenzaldehyde + H2O + O2 -> 2-methylbenzoate + H2O2; 2-nitrobenzaldehyde + H2O + O2 -> 2-nitrobenzoate + H2O2; 3-methylbenzaldehyde + H2O + O2 -> 3-methylbenzoate + H2O2; 3-nitrobenzaldehyde + H2O + O2 -> 3-nitrobenzoate + H2O2; 4-methylbenzaldehyde + H2O + O2 -> 4-methylbenzoate + H2O2; 4-nitrobenzaldehyde + H2O + O2 -> 4-nitrobenzoate + H2O2; xanthine + H2O + O2 -> urate + H2O2
KM: 0.001 mM for 3-Nitrobenzaldehyde (pH 7.0); 0.01 mM for 2-nitrobenzaldehyde (pH 7.0); 0.011 mM for 4-nitrobenzaldehyde (pH 7.0); 0.024 mM for 3-methylbenzaldehyde (pH 7.0); 0.03 mM for 2-Methylbenzaldehyde (pH 7.0); 0.04 mM for 4-methylbenzaldehyde (pH 7.0)
Source tissue: milk

Rus, D.A.; Sastre, J.; Vina, J.; Pallardo, F.V. Induction of mitochondrial xanthine oxidase activity during apoptosis in the rat mammary gland (2007), Front. Biosci., 12, 1184-1189.
Organisms: Rattus norvegicus
Natural substrates and products: xanthine oxidase is necessary during the physiological involution of tissues
Localisation: mitochondrion
Source tissue: mammary gland (after weaning, during the involution of the mammary gland, enzyme activity increases and high mitochondrial H2O2 production takes place. Inhibition of xanthine oxidase slows down the involution of the mammary gland due to the decrease in the number of apoptotic cells and prevents the production of H2O2 that occurs during apoptosis)

Dew, T.P.; Day, A.J.; Morgan, M.R. Xanthine oxidase activity in vitro: effects of food extracts and components (2005), J. Agric. Food Chem., 53, 6510-6515.
Organisms: Bos taurus
Protein: commercial preparation
Activators (+): study on the effect of food extracts on enzyme activity in vitro. Orange juice and pink grapefruit juice are activating
Inhibitors (-): allopurinol; hesperetin (50% inhibition at 0.039 mM); study on the effect of food extracts on enzyme activity in vitro. Extract of black tea, extract of rooibus herbal tea, purple grape juice, extract of clove, and cranberry juice are inhibitory; theaflavin-3,3'-di-O-gallate (50% inhibition at 0.049 mM)
Source tissue: milk (grade I from buttermilk)

Asai, R.; Nishino, T.; Matsumura, T.; Okamoto, K.; Igarashi, K.; Pai, E.F.; Nishino, T. Two mutations convert mammalian xanthine oxidoreductase to highly superoxide-productive xanthine oxidase (2007), J. Biochem., 141, 525-534.
Organisms: Rattus norvegicus
Protein: Xdh (P22985) (conversion of xanthine oxidoreductase to oxidase)
Substrates and products: xanthine + H2O + O2 -> urate + H2O2
KM: 0.129 mM for O2 (xanthine oxidoreductase mutant W335A/F336L treated with dithiothreitol, pH 7.8, 25°C); 0.129 mM for O2 (xanthine oxidoreductase mutant W335A/F336L, pH 7.8, 25°C)
kcat: 0.41 s-1 for xanthine (xanthine oxidoreductase mutant W335A/F336L, pH 7.8, 25°C); 9.73 s-1 for xanthine (xanthine oxidoreductase mutant W335A/F336L treated with dithiothreitol, pH 7.8, 25°C); 12.47 s-1 for xanthine (xanthine oxidoreductase mutant W335A/F336L, pH 7.8, 25°C)
Variants: W335A/F336L (xanthine oxidoreductase mutant displaying xanthine oxidase activity)
Crystal structure: xanthine oxidoreductase mutant W335A/F336L, showing two similar, but not identical subunits. The cluster involved in conformation-switching is completely disrupted in one subunit, but remains partly associated in the other. Xanthine oxidase and oxidoreductase forms of the mutant are in equilibrium that greatly favors the oxidase form, but upon incubation with dithiothreitol equilibrium is partly shifted towards the oxidoreductase form

Kalra, S.; Paul, M.K.; Balaram, H.; Mukhopadhyay, A.K. Application of HPLC to study the kinetics of a branched bi-enzyme system consisting of hypoxanthine-guanine phosphoribosyltransferase and xanthine oxidase - an important biochemical system to evaluate the efficiency of the anticancer drug 6-mercaptopurine (2007), J. Chromatogr. B, 850, 7-14.
Organisms: Bos taurus, Homo sapiens
Natural substrates and products: 6-mercaptopurine + 2 H2O + 2 O2 -> 6-thiouric acid + 2 H2O2 [Bos taurus]; 6-mercaptopurine + 2 H2O + 2 O2 -> 6-thiouric acid + 2 H2O2 (an anticancer prodrug, no activation by xanthine oxidase but conversion to the inactive metabolite 6-thiouric acid, catabolism, overview) [Homo sapiens]; xanthine + H2O + O2 -> urate + H2O2 [Homo sapiens, Bos taurus]
Substrates and products: 6-mercaptopurine + 2 H2O + 2 O2 -> 6-thiouric acid + 2 H2O2 [Homo sapiens]; evaluation of a HPLC detection method for enzyme reaction products, overview [Homo sapiens, Bos taurus]
Specific activity: rate of extracellular catabolism of 6-mercaptopurine by XOD [Homo sapiens]
Localisation: extracellular [Homo sapiens]
Source tissue: commercial preparation [Bos taurus]; JURKAT cell [Homo sapiens]; lymphocyte [Homo sapiens]; milk [Bos taurus]; plasma [Homo sapiens]
pH optimum: 7.4 (assay at) [Homo sapiens, Bos taurus]
Temperature optimum: 37 °C (assay at) [Homo sapiens, Bos taurus]
Names used: XOD [Homo sapiens, Bos taurus]

Tamta, H.; Thilagavathi, R.; Chakraborti, A.K.; Mukhopadhyay, A.K. 6-(N-benzoylamino)purine as a novel and potent inhibitor of xanthine oxidase: inhibition mechanism and molecular modeling studies (2005), J. Enzyme Inhib. Med. Chem., 20, 317-324.
Organisms: Bos taurus
Protein: commercial preparation
Inhibitors (-): 6-(N-benzoylamino)purine (competitive, 50% inhibition at 0.00045 mM. Hydrogen bonding interaction involves N7 of the purine ring and N-H of R880, the N-H of the purine ring and OH of T1010); 8-bromoxanthine
Ki: 0.0000475 mM for 6-(N-benzoylamino)purine (25°C, pH 7.5); 0.4 mM for 8-bromoxanthine (25°C, pH 7.5)

Zhao, X.; Zhu, J.X.; Mo, S.F.; Pan, Y.; Kong, L.D. Effects of cassia oil on serum and hepatic uric acid levels in oxonate-induced mice and xanthine dehydrogenase and xanthine oxidase activities in mouse liver (2006), J. Ethnopharmacol., 103, 357-365.
Organisms: Mus musculus
Protein: hyperuricemic mice induced by potassium oxonate
Inhibitors (-): cassia oil (oral adminstration of cassia oil significantly reduces serum and hepatic urate levels in hyperuricemic mice. At 600 mg/kg, cassia oil is as potent as allopurinol. This hypouricemic effect is explained by inhibiting activities of liver xanthine oxidase and xanthine oxidoreductase)
Source tissue: liver
Application: medicine (oral adminstration of cassia oil significantly reduces serum and hepatic urate levels in hyperuricemic mice. At 600 mg/kg, cassia oil is as potent as allopurinol. This hypouricemic effect is explained by inhibiting activities of liver xanthine oxidase and xanthine oxidoreductase)

Takano, Y.; Hase-Aoki, K.; Horiuchi, H.; Zhao, L.; Kasahara, Y.; Kondo, S.; Becker, M.A. Selectivity of febuxostat, a novel non-purine inhibitor of xanthine oxidase/xanthine dehydrogenase (2005), Life Sci., 76, 1835-1847.
Organisms: Bos taurus
Inhibitors (-): 2-[3-cyano-4-(2-methylpropoxy)phenyl]-4-methylthiazole-5-carboxylic acid (i.e. febuxostat, TEI-6720, or TMX-67, mixed-type inhibition of both the oxidized and reduced form of xanthine oxidase)
Ki: 0.0000006 mM for 2-[3-cyano-4-(2-methylpropoxy)phenyl]-4-methylthiazole-5-carboxylic acid (25°C, pH 7.4, oxidized form of enzyme); 0.0000031 mM for 2-[3-cyano-4-(2-methylpropoxy)phenyl]-4-methylthiazole-5-carboxylic acid (25°C, pH 7.4, reduced form of enzyme)
Source tissue: milk

Akcam, M.; Elmas, O.; Yilmaz, A.; Caglar, S.; Artan, R.; Gelen, T.; Aliciguezel, Y. Myeloperoxidase, xanthine oxidase and superoxide dismutase in the gastric mucosa of Helicobacter pylori positive and negative pediatric patients (2006), Mol. Cell. Biochem., 290, 125-130.
Organisms: Homo sapiens
Protein: gastric mucosa of Helicobacter pylori positive and negative pediatric patients
Source tissue: mucosa (gastric mucosa of Helicobacter pylori positive and negative pediatric patients)
Application: medicine (in Helicobacter pylori positive and negative pediatric patients, the activities of xanthine oxidase, myeloperoxidase, and superoxide dismutase in gastric mucosa are not affected by presence/absence of Helicobacter pylori)

Masuoka, N.; Nihei, K.; Kubo, I. Xanthine oxidase inhibitory activity of alkyl gallates (2006), Mol. Nutr. Food Res., 50, 725-731.
Organisms: Bos taurus
Protein: XDH (P80457) (commercial preapration)
Inhibitors (-): decyl gallate (50% inhibition of urate formation at0.097 mM, 50% inhibition of superoxide anion generation at 0.0039 mM); gallic acid (50% inhibition of urate formation above 0.2 mM, 50% inhibition of superoxide anion generation at 0.0026 mM); hexyl gallate (50% inhibition of urate formation above 0.2 mM, 50% inhibition of superoxide anion generation at 0.0052 mM); menthyl gallate (50% inhibition of urate formation above 0.2 mM, 50% inhibition of superoxide anion generation at 0.0049 mM); n-dodecyl gallate (50% inhibition of urate formation at 0.049 mM, 50% inhibition of superoxide anion generation at 0.0036 mM); octyl gallate (50% inhibition of urate formation at 0.262 mM, 50% inhibition of superoxide anion generation at 0.0045 mM); propyl gallate (50% inhibition of urate formation above 0.2 mM, 50% inhibition of superoxide anion generation at 0.0064 mM)
Source tissue: milk

Banach, K.; Bojarska, E.; Kazimierczuk, Z.; Magnowska, L.; Bzowska, A. Kinetic model of oxidation catalyzed by xanthine oxidase-the final enzyme in degradation of purine nucleosides and nucleotides (2005), Nucleosides Nucleotides Nucleic Acids, 24, 465-469.
Organisms: Bos taurus
Protein: commercial preparation
Inhibitors (-): 2-chloroadenine (substrate analogue)
KM: enzyme kinetics at all pH values studied is non-hyperbolic, and the use of the Michaelis-Menten equation is not adequate
Source tissue: milk
pH optimum: the rate of xanthine oxidation is pH dependent, and the neutral form of xanthine binds stronger to the enzyme than the monoanion

Nguyen, M.T.; Awale, S.; Tezuka, Y.; Ueda, J.Y.; Tran, Q.; Kadota, S. Xanthine oxidase inhibitors from the flowers of Chrysanthemum sinense (2006), Planta Med., 72, 46-51.
Organisms: Bos taurus
Inhibitors (-): 2-(3,4-dihydroxy-5-methoxyphenyl)-5,7-dihydroxy-4H-chromen-4-one (competitive, 50% inhibition at 0.00022 mM); 2-(3,4-dihydroxyphenyl)-5,7-dihydroxy-4H-chromen-4-one (competitive, 50% inhibition at 0.00124 mM); 2-(3,4-dihydroxyphenyl)-5,7-dihydroxy-6-methoxy-4H-chromen-4-one (competitive, 50% inhibition at 0.00019 mM; competitive, 50% inhibition at 0.00020 mM); 3,4-Dihydroxybenzaldehyde (mixed type inhibition, 50% inhibition at 0.0568 mM); 5,7-dihydroxy-2-(3,4,5-trimethoxyphenyl)-4H-chromen-4-one (competitive, 50% inhibition at 0.00051 mM); 5,7-dihydroxy-2-(3-hydroxy-4,5-dimethoxyphenyl)-6-methoxy-4H-chromen-4-one (competitive, 50% inhibition at 0.00133 mM); 5,7-dihydroxy-2-(3-hydroxy-4-methoxyphenyl)-4H-chromen-4-one (competitive, 50% inhibition at 0.00013 mM); 5,7-dihydroxy-2-(4-hydroxy-3-methoxyphenyl)-3,6-dimethoxy-4H-chromen-4-one (competitive, 50% inhibition at 0.00115 mM); 5,7-dihydroxy-2-(4-hydroxyphenyl)-4H-chromen-4-one (competitive, 50% inhibition at 0.00036 mM); 5,7-dihydroxy-2-(4-methoxyphenyl)-4H-chromen-4-one (competitive, 50% inhibition at 0.080016mM); acacetin 7-O-(3-O-acetyl-beta-D-glucopyranoside) (flavone glucoside from Chrysanthemum sinense, 50% inhibition at 0.080 mM); allopurinol (competitive, 50% inhibition at 0.0025 mM)
Ki: 0.00011 mM for 5,7-dihydroxy-2-(4-methoxyphenyl)-4H-chromen-4-one (pH 7.5, 25°C); 0.00011 mM for 2-(3,4-dihydroxyphenyl)-5,7-dihydroxy-6-methoxy-4H-chromen-4-one (pH 7.5, 25°C); 0.00012 mM for 5,7-dihydroxy-2-(3-hydroxy-4-methoxyphenyl)-4H-chromen-4-one (pH 7.5, 25°C); 0.00015 mM for 2-(3,4-dihydroxyphenyl)-5,7-dihydroxy-6-methoxy-4H-chromen-4-one (pH 7.5, 25°C); 0.00015 mM for 2-(3,4-dihydroxy-5-methoxyphenyl)-5,7-dihydroxy-4H-chromen-4-one (pH 7.5, 25°C); 0.00028 mM for 5,7-dihydroxy-2-(4-hydroxyphenyl)-4H-chromen-4-one (pH 7.5, 25°C); 0.00037 mM for 5,7-dihydroxy-2-(3,4,5-trimethoxyphenyl)-4H-chromen-4-one (pH 7.5, 25°C); 0.00079 mM for 5,7-dihydroxy-2-(4-hydroxy-3-methoxyphenyl)-3,6-dimethoxy-4H-chromen-4-one (pH 7.5, 25°C); 0.0009 mM for 2-(3,4-dihydroxyphenyl)-5,7-dihydroxy-4H-chromen-4-one (pH 7.5, 25°C); 0.00102 mM for 5,7-dihydroxy-2-(3-hydroxy-4,5-dimethoxyphenyl)-6-methoxy-4H-chromen-4-one (pH 7.5, 25°C); 0.0018 mM for allopurinol (pH 7.5, 25°C); 0.0399 mM for 3,4-Dihydroxybenzaldehyde (pH 7.5, 25°C); 0.0538 mM for acacetin 7-O-(3-O-acetyl-beta-D-glucopyranoside) (pH 7.5, 25°C)
Source tissue: milk

Lorne, E.; Zmijewski, J.W.; Zhao, X.; Liu, G.; Tsuruta, Y.; Park, Y.J.; Dupont, H.; Abraham, E. Role of extracellular superoxide in neutrophil activation: interactions between xanthine oxidase and TLR4 induce proinflammatory cytokine production (2008), Am. J. Physiol., 294, C985-C993.
Organisms: Mus musculus
Protein: C57/BL6, C57/10Scn, and C57/10J mice
Natural substrates and products: the enzyme interacts with the Toll-like receptor-4, TLR-4, inducing proinflammatory cytokine production, extracellular superoxide production by the enzyme leads to nuclear translocation of nuclear factor-kappaB and increased neutrophil production of the NFkappaB-dependent cytokines tumor necrosis factor-alpha and macrophage inhibitory protein-2 mediated by TLR-4, overview; xanthine + H2O + O2 -> urate + H2O2
Specific activity: measurement of cytokine production and factor translocation, overview
Localisation: cell surface (co-localization of the enzyme with Toll-like receptor-4 on the cell surface membrane, inhibited by heparin); extracellular (co-localization of the enzyme with Toll-like receptor-4 on the cell surface membrane, inhibited by heparin); membrane (co-localization of the enzyme with Toll-like receptor-4 on the cell surface membrane, inhibited by heparin)
Source tissue: neutrophil (from bone marrow of different samples)
Temperature optimum: 37 °C (assay at)

Baudry, N.; Laemmel, E.; Vicaut, E. In vivo reactive oxygen species production induced by ischemia in muscle arterioles of mice: involvement of xanthine oxidase and mitochondria (2008), Am. J. Physiol. Heart Circ. Physiol., 294, H821-H828.
Organisms: Mus musculus
Natural substrates and products: the enzyme, together with mitochondrial complex III, is responsible for reactive oygen species production in ischemic muscle, they act in tissue damage after ischemic-reperfusion, regulation, overview; xanthine + H2O + O2 -> urate + H2O2
Inhibitors (-): allopurinol
Source tissue: arteriole (of muscle); muscle (cremaster muscle)

Szasz, T.; Thompson, J.M.; Watts, S.W. A comparison of reactive oxygen species metabolism in the rat aorta and vena cava: focus on xanthine oxidase (2008), Am. J. Physiol. Heart Circ. Physiol., 295, H1341-H1350.
Organisms: Rattus norvegicus
Protein: Xdh (P22985)
Natural substrates and products: xanthine + H2O + O2 -> urate + H2O2 (the enzyme is involved in regulation of reactive oxygen species in the functional response of veins and arteries to angiotensin II, norepinephrine, and acetylcholine)
Substrates and products: xanthine + H2O + O2 -> urate + H2O2
Inhibitors (-): allopurinol
Source tissue: aorta (lower enzyme activity compared to vena cava); artery; vein; vena cava (higher enzyme activity compared to aorta)
pH optimum: 7.4 (assay at)
Temperature optimum: 37 °C (assay at)

Landmesser, U.; Spiekermann, S.; Preuss, C.; Sorrentino, S.; Fischer, D.; Manes, C.; Mueller, M.; Drexler, H. Angiotensin II induces endothelial xanthine oxidase activation: role for endothelial dysfunction in patients with coronary disease (2007), Arterioscler. Thromb. Vasc. Biol., 27, 943-948.
Organisms: Homo sapiens
Natural substrates and products: the enzyme and its superoxide producing activity are involved in endothelial dysfunction in atherosclerosis, overview; xanthine + H2O + O2 -> urate + H2O2
Activators (+): angiotensin II (Ang II substantially increases endothelial enzyme protein levels and enzyme-dependent superoxide production in cultured endothelial cells)
Inhibitors (-): allopurinol (enzyme inhibition with allopurinol does not improve endothelium-dependent vasodilation before); losartan (in patients with coronary disease, losartan therapy reduces endothelium-bound xanthine oxidase activity likely contributing to improved endothelial function, enzyme inhibition with losartan does not improve endothelium-dependent vasodilation before); oxypurinol (enzyme inhibition with oxypurinol improves endothelium-dependent vasodilation before)
Source tissue: endothelium

Silanikove, N.; Shapiro, F.; Leitner, G. Posttranslational ruling of xanthine oxidase activity in bovine milk by its substrates (2007), Biochem. Biophys. Res. Commun., 363, 561-565.
Organisms: Bos taurus
Protein: Israeli-Holstein cows
Natural substrates and products: hypoxanthine + 2 H2O + 2 O2 -> urate + 2 H2O2; xanthine + H2O + O2 -> urate + H2O2
Activators (+): bacterial infection of mammary gland induces the enzyme in milk, while enzyme activity in milk is not affected by bacteria, overview
Inhibitors (-): allopurinol
Specific activity: 20 mU/ml of milk irrespective of infections of mammary gland with bacteria
Source tissue: milk
Temperature optimum: 37 °C (assay at)

Lin, H.C.; Tsai, S.H.; Chen, C.S.; Chang, Y.C.; Lee, C.M.; Lai, Z.Y.; Lin, C.M. Structure-activity relationship of coumarin derivatives on xanthine oxidase-inhibiting and free radical-scavenging activities (2008), Biochem. Pharmacol., 75, 1416-1425.
Organisms: Mus musculus
Natural substrates and products: xanthine + H2O + O2 -> urate + H2O2 (production of superoxide radicals)
Inhibitors (-): 4-Hydroxycoumarin (competitive inhibition and interaction with the molybdopterin region of the enzyme, structure-function relationship of coumarin derivatives in inhibition of the enzyme, structure-based computer-aided molecular modeling, overview); 4-methylesculetin (competitive inhibition and interaction with the molybdopterin region of the enzyme, structure-function relationship of coumarin derivatives in inhibition of the enzyme, structure-based computer-aided molecular modeling, overview); 7-hydroxy-4-methylcoumarin (low competitive inhibition and interaction with the molybdopterin region of the enzyme, structure-function relationship of coumarin derivatives in inhibition of the enzyme, structure-based computer-aided molecular modeling, overview); 7-hydroxycoumarin (low competitive inhibition and interaction with the molybdopterin region of the enzyme, structure-function relationship of coumarin derivatives in inhibition of the enzyme, structure-based computer-aided molecular modeling, overview); allopurinol (strong competitive inhibition); esculetin (strong, competitive inhibition and interaction with the molybdopterin region of the enzyme, structure-function relationship of coumarin derivatives in inhibition of the enzyme, structure-based computer-aided molecular modeling, overview); coumarin and dihydrocoumarin are poor inhibitors, measurement of combined reactive oxygen species-scavenging and xanthine oxidase-inhibition activities, 3D modeling of the docking of coumarin derivatives on xanthine oxidase, overview; scopoletin (low competitive inhibition and interaction with the molybdopterin region of the enzyme, structure-function relationship of coumarin derivatives in inhibition of the enzyme, structure-based computer-aided molecular modeling, overview)
Ki: inhibition kinetics
IC50: 0.0011 mM for allopurinol (pH 7.0, 37°C, versus xanthine); 0.0781 mM for 4-Hydroxycoumarin (pH 7.0, 37°C, versus xanthine)
Source tissue: Neuro-2a cell; neuroblastoma cell
pH optimum: 7 (assay at)
Temperature optimum: 37 °C (assay at)

Tamta, H.; Kalra, S.; Thilagavathi, R.; Chakraborti, A.K.; Mukhopadhyay, A.K. Nature and position of functional group on thiopurine substrates influence activity of xanthine oxidase - enzymatic reaction pathways of 6-mercaptopurine and 2-mercaptopurine are different (2007), Biochemistry (Moscow), 72, 170-177.
Organisms: Bos taurus
Natural substrates and products: xanthine + H2O + O2 -> urate + H2O2
Substrates and products: 2-mercaptopurine + H2O + O2 -> 8-hydroxy-2-mercaptopurine + H2O2 (no conversion to 2-thioxanthine); 2-thioxanthine + H2O + O2 -> 2-thiouric acid + H2O2; 6-mercaptopurine + 2 H2O + 2 O2 -> 6-thiouric acid + 2 H2O2 (a two-step reaction with 6-thioxanthine as intermediate); 6-thioxanthine + H2O + O2 -> 6-thiouric acid + H2O2; hypoxanthine + 2 H2O + 2 O2 -> urate + 2 H2O2 (a two-step reaction with xanthine as intermediate, production of superoxide radicals); nature and position of functional group on thiopurine substrates influence activity of xanthine oxidase; xanthine + H2O + O2 -> urate + H2O2 (production of superoxide radicals)
KM: 0.00046 mM for 6-Thioxanthine (25°C); 0.00047 mM for 2-Thioxanthine (25°C); 0.00088 mM for 2-mercaptopurine (25°C); 0.002 mM for 6-Mercaptopurine (25°C)
kcat: 0.13 s-1 for 6-Mercaptopurine (25°C); 1.98 s-1 for 2-mercaptopurine (25°C); 2.76 s-1 for 6-Thioxanthine (25°C); 3.32 s-1 for 2-Thioxanthine (25°C)
Source tissue: milk
Temperature optimum: 25 °C (assay at)
Names used: XOD

Begas, E.; Kouvaras, E.; Tsakalof, A.; Papakosta, S.; Asprodini, E.K. In vivo evaluation of CYP1A2, CYP2A6, NAT-2 and xanthine oxidase activities in a Greek population sample by the RP-HPLC monitoring of caffeine metabolic ratios (2007), Biomed. Chromatogr., 21, 190-200.
Organisms: Homo sapiens
Protein: Greek population
Natural substrates and products: 1-methylxanthine + H2O + O2 -> 1-methylurate + H2O2
Inhibitors (-): the enzyme activity is not affected by smoking or gender
Specific activity: in vivo evaluation of xanthine oxidase activities in a Greek population sample by the RP-HPLC monitoring of caffeine metabolic ratios after caffeine feeding experiments after a methylxanthine-free diet, detection method optimization and evaluation, overview

Hsieh, J.F.; Wu, S.H.; Yang, Y.L.; Choong, K.F.; Chen, S.T. The screening and characterization of 6-aminopurine-based xanthine oxidase inhibitors (2007), Bioorg. Med. Chem., 15, 3450-3456.
Organisms: Homo sapiens
Natural substrates and products: xanthine + H2O + O2 -> urate + H2O2 (production of superoxide radicals)
Inhibitors (-): 1,2,4-triazolo[1,5-a]pyrimidine (poor inhibitor); 2,6-diaminopurine (poor inhibitor); 2-amino-6-chloropurine (poor inhibitor); 2-Aminopurine (poor inhibitor); 2-chloro-6(methylamino)purine (competitive); 4-Aminopyrazolo[3,4-d]pyrimidine (competitive); 5,6-Dimethylbenzimidazole (poor inhibitor); 5-methylbenzimidazole (poor inhibitor); 5-nitrobenzimidazole; 6-aminopurine; 6-O-methylguanine (poor inhibitor); 6-thioguanine; allopurinol; screening and characterization of 6-aminopurine-based xanthine oxidase inhibitors isolated from Triticum aestivum leaves water extracts, structure determination by mass spectrometry and NMR spectrometry analysis, overview
Ki: inhibition kinetics
IC50: 0.0078 mM for allopurinol (pH 7.5, 25°C); 0.0102 mM for 2-chloro-6(methylamino)purine (pH 7.5, 25°C); 0.0109 mM for 6-aminopurine (pH 7.5, 25°C); 0.0303 mM for 4-Aminopyrazolo[3,4-d]pyrimidine (pH 7.5, 25°C); 0.0868 mM for 5-nitrobenzimidazole (pH 7.5, 25°C); 0.0924 mM for 6-thioguanine (pH 7.5, 25°C)
pH optimum: 7.5 (assay at)
Temperature optimum: 25 °C (assay at)

Ly, M.H.; Hoang, L.C.; Belin, J.M.; Wache, Y. Improved co-oxidation of beta-carotene to beta-ionone using xanthine oxidase-generated reactive oxygen species in a multiphasic system (2008), Biotechnol. J., 3, 220-225.
Organisms: Bos taurus
Localisation: extracellular
Source tissue: commercial preparation (from milk); milk
pH optimum: 8 (assay at)
Temperature optimum: 37 °C (assay at)
Application: synthesis (the enzyme can be used for production of superoxide, from oxidation of an aldehyde, which in a co-oxidation system reacts with the aldehyde and converts beta-carotene to beta-ionone, method optimization, overview)

Kalra, S.; Jena, G.; Tikoo, K.; Mukhopadhyay, A.K. Preferential inhibition of xanthine oxidase by 2-amino-6-hydroxy-8-mercaptopurine and 2-amino-6-purine thiol (2007), BMC Biochem., 8, 8.
Organisms: Bos taurus
Natural substrates and products: 6-mercaptopurine + H2O + O2 -> ? (an anticancer drug); hypoxanthine + 2 H2O + 2 O2 -> urate + 2 H2O2; xanthine + H2O + O2 -> urate + H2O2 (from dead cancer cells)
Substrates and products: 6-mercaptopurine + 2 H2O + 2 O2 -> 6-thiouric acid + 2 H2O2 (production of superoxide radicals); hypoxanthine + 2 H2O + 2 O2 -> urate + 2 H2O2 (via intermediate xanthine formation, production of superoxide radicals); xanthine + H2O + O2 -> urate + H2O2 (production of superoxide radicals)
Inhibitors (-): 2-amino-6-hydroxy-8-mercaptopurine (mixed-type inhibition, the inhibitor specifically blocks the enzyme activity with the drug 6-mercaptopurine, but does affect activity with xanthine and hypoxanthine to a lesser extent, overview); 2-amino-6-purine thiol (competitive inhibitor, the inhibitor specifically blocks the enzyme activity with the drug 6-mercaptopurine, but does affect activity with xanthine and hypoxanthine to a lesser extent, overview); allopurinol (a suicide inhibitor of XOD, a pyrazolopyrimidine derivative, and an analogue of hypoxanthine); substrate-dependent inhibitory potencies, overview
Ki: inhibition kinetics; 0.00096 mM for 2-amino-6-hydroxy-8-mercaptopurine (pH 7.4, competitive versus substrate 6-mercaptopurine); 0.00098 mM for 2-amino-6-hydroxy-8-mercaptopurine (pH 7.4, noncompetitive versus substrate 6-mercaptopurine); 0.0013 mM for 2-amino-6-purine thiol (pH 7.4, competitive versus substrate 6-mercaptopurine); 0.0057 mM for 2-amino-6-hydroxy-8-mercaptopurine (pH 7.4, competitive versus substrate xanthine); 0.00624 mM for 2-amino-6-hydroxy-8-mercaptopurine (pH 7.4, noncompetitive versus substrate xanthine); 0.0066 mM for 2-amino-6-purine thiol (pH 7.4, competitive versus substrate xanthine)
IC50: in vitro bi-substrate-inhibitor-enzyme simulation and kinetics, overview; 0.00054 mM for 2-amino-6-hydroxy-8-mercaptopurine (pH 7.4, versus substrate 6-mercaptopurine); 0.00091 mM for allopurinol (pH 7.4, versus substrate hypoxanthine); 0.00192 mM for allopurinol (pH 7.4, versus substrate 6-mercaptopurine); 0.00236 mM for allopurinol (pH 7.4, versus substrate xanthine); 0.0026 mM for 2-amino-6-purine thiol (pH 7.4, versus substrate 6-mercaptopurine); 0.0051 mM for 2-amino-6-hydroxy-8-mercaptopurine (pH 7.4, versus substrate hypoxanthine); 0.0073 mM for 2-amino-6-purine thiol (pH 7.4, versus substrate hypoxanthine); 0.0164 mM for 2-amino-6-purine thiol (pH 7.4, versus substrate xanthine); 0.0177 mM for 2-amino-6-hydroxy-8-mercaptopurine (pH 7.4, versus substrate xanthine)
pH optimum: 7.4 (assay at)
Names used: XOD